# ArgR regulon

Organism: Chlamydophila felis Fe/C-56
Source: RegPrecise 3
Regulator type: Transcription factor
Regulation mode: repressor
Size: 2 genes in 1 operons
Method: comparative genomics reconstruction; positions are relative to the first gene's start codon

Regulated operons:
- glnP-glnQ. Sites: GTTGCATGATTACGCTTT at -47 (score 4.2); ATCAAATAAATATGCGCG at -26 (score 4.1). Genes: glnP (CF0464): amino acid ABC transporter, permease protein; glnQ (CF0463): amino acid ABC transporter, ATP-binding protein.

Biological process: Arginine biosynthesis
Effector: Arginine
Regulator family: ArgR
Regulator locus tag: CF0465
Regulog: ArgR - Chlamydiales
